hsa-miR-196b-5p
Homo sapiens, DIANA-TarBase

Experimentally supported targets (145):
ABCC8, ACKR3, ACSM3, AGO2, ANKRD46, APPBP2, ARHGAP21, ARHGAP28, ARRDC3, ASCC3, ATF7IP, ATP2B4, ATP6V1F, AXL, B4GALT1, B4GALT4, BACH1, BCL10, BIRC3, BLZF1, BRAF, CALM3, CCNJ, CDC50A, CDK2,
CNIH1, CNNM4, COPG1, CPD, CSDE1, DICER1, DIP2A, DNAJC27, DNPEP, DPM1, DSEL, DST, ELAVL1, ELF2, FAM168A, FBRSL1, FJX1, FLNC, GALNT6, GARS1, GC, GCAT, GPATCH8, H3-3B, H3C1,
HEATR1, HECTD1, HMGXB4, HOXB8, HOXC8, ITGA3, ITGB1, ITGB8, JAM3, JUNB, KIF5B, KPNA2, LDB2, LPAR1, MAGT1, MAML3, MBNL1, MBNL3, MCM3AP, MDC1, MEPCE, MGAT4B, MRPS26, MRPS35, MTNAP1,
MYC, MYO5A, MYOF, NAP1L1, NDFIP2, NF1, NOL10, NT5C2, NUFIP2, NUP205, OPA1, OTUD6B, P4HTM, PAFAH1B2, PDP1, PFKFB3, PHF8, PLAT, PLEKHA8, PLK1, PMPCA, POU2F2, PPP1CA, PPP2R1A, PPP4C,
PRPF8, PRSS23, PSMB6, RALGPS2, RBPJ, RDX, RGS17, RPS25, RUFY2, RUFY3, S1PR1, SDE2, SEC23IP, SERPINE1, SHOC2, SLC20A1, SLC25A32, SLC66A1, SLC7A11, SMC3, SP100, SRSF11, STAG1, STK40, STUB1,
STX3, TAF5L, TJP1, TMOD2, TNFRSF11B, TRIM37, TSPAN14, TSPYL1, TTC17, TXNDC12, UBE2W, WASL, WDR6, WIPI1, YAF2, YPEL5, ZBTB26, ZNF281, ZNF644, ZNF691
